MNXR205618: reaction in the MetaNetX namespace

Reaction: iodide + NADP(+) + 3'-monoiodo-L-thyronine = NADPH + 3',5'-diiodo-L-thyronine
Mass and charge balanced.
Compounds:
- iodide (MNXM1371248; chebi:16382), I, charge -1, SMILES [I-]
- NADP(+) (MNXM5; chebi:58349), C21H25N7O17P3, charge -3, SMILES NC(=O)C1=CC=C[N+]([C@@H]2O[C@H](COP(=O)([O-])OP(=O)([O-])OC[C@H]3O[C@@H](N4C=NC5=C4N=CN=C5N)[C@H](OP(=O)([O-])[O-])[C@@H]3O)[C@@H](O)[C@H]2O)=C1
- 3'-monoiodo-L-thyronine (MNXM731517; biggM:CE2874), C15H14INO4, charge 0, SMILES [NH3+]C(CC1=CC(I)=C(OC2=CC=C(O)C=C2)C=C1)C(=O)[O-]
- NADPH (MNXM738702; chebi:57783), C21H26N7O17P3, charge -4, SMILES NC(=O)C1=CN([C@@H]2O[C@H](COP(=O)([O-])OP(=O)([O-])OC[C@H]3O[C@@H](N4C=NC5=C4N=CN=C5N)[C@H](OP(=O)([O-])[O-])[C@@H]3O)[C@@H](O)[C@H]2O)C=CC1
- 3',5'-diiodo-L-thyronine (MNXM741805; biggM:CE2872), C15H13I2NO4, charge 0, SMILES [NH3+][C@H](CC1=CC=C(OC2=CC(I)=C(O)C(I)=C2)C=C1)C(=O)[O-]

The same reaction in each source database:
- VMH HMR_6848: Nicotinamide adenine dinucleotide phosphate - reduced + 3,5-diiodo-L-thyronine => Nicotinamide adenine dinucleotide phosphate + iodide + 3-monoiodo-L-thyronine
- VMH HMR_6849: Nicotinamide adenine dinucleotide phosphate - reduced + 3,5-diiodo-L-thyronine => Nicotinamide adenine dinucleotide phosphate + 3-monoiodo-L-thyronine + iodide
